Organisms with evidence: Clitoria ternatea
Source: PlantCyc 17.0

Steps:
1. ternatin C5 + 1-O-(4-coumaroyl)-β-D-glucose => ternatin C3 + D-glucopyranose (EC 2.3.1)
   enzyme: delphinidin 3-(6"-malonyl)glucoside-3',5'-diglucoside 6"'-p-coumaroyltransferase [Clitoria ternatea], encoded by G-16036. Note: The 1-O-acylglucose dependent acyltransferase catalyzing the conversion of ternatin C5 yielding ternatin C3 has been purified from petals of Clitoria ternatea. The delphinidin 3-(6"-malonyl)glucoside-3',5'-diglucoside 6"'-p-coumaroyltransferase (SCPLAT1) was cloned, the cDNA expressed in an baculovirus expression vector and biochemically characterized. SCPLAT1 is a heterodimer of 31 kDa and 24 kDa subunits and belongs to the class of serine carboxypeptide like acyltransferases.

Genes (1): G-16036

Pathway name: ternatin C3 biosynthesis

Identifier: PWY-7280
Pathway class: Anthocyanin Biosynthesis
Linked pathways: ternatin C5 -> ternatin C5 biosynthesis
Expected taxonomic range: Magnoliopsida
References: PMID 12482461, 14568080, 8991946, 9834153, 20054474

Summary:
Ternatins are a group of 15 polyacetylated delphinidin glucosides that confer blue color to the petals of butterfly pea (Clitoria ternatea). The general structure of ternatins consists of malonylated delphinidin 3,3',5'-triglucosides having 3',5'-side chains with alternating D-glucose and p-coumaric acid units of varying lengths [PMID 8991946] [PMID 12482461]. Ternatins are categorized into three major groups, the A, B and D series that are characterized by either two D-glucose attached to the 3' and 5' position of the B-ring (A-series), a D-glucose and an acylated (p-coumaric acid) glucose chain (B-series) or two acylated glucose units (D-series) affixed to this position [PMID 9834153]. The variation of flower color depends on the chemical composition of the involved anthocyanins [PMID 20054474]. The blue flower color of butterfly-pea changes to other hues, such as mauve and white because of the lack of ternatins that contain acylated glucose units and an overall decreased content of anthocyanins [PMID 14568080]. The simplest ternatin is ternatin C5 (see ternatin C5 biosynthesis), which is the starting point for the formation of more complex ternatins, such as ternatin C3 (this pathway) and the most complex ternatin A1 and its intermediates. Ternatin C3 is an intermediate towards the formation of ternatin A1 which is formed through a series of acylation and glucosylation steps, however, the actual sequence and corresponding enzymes of this pathway remain to be characterized. The enzyme catalyzing the acylation of ternatin C5 to form ternatin C3 has been purified and cloned from petals of Clitoria ternatea and shown to belong to the class of serine carboxypeptide like acyltransferases utilizing 1-O-(4-coumaroyl)-β-D-glucose as acyl donor.
